A mathematical model

Component x
  values: x = 1.5, alpha = 0.5 per second, omega = 2 per second, D = 0.8228 per second, a = 8.1252
  d(x)/dtime = alpha * exp(a * (1 - z^2) + b * (1 - y^2)) + D * cos(omega * time) - alpha * x
Component y
  values: y = 0.95, beta = 0.38 per second
  d(y)/dtime = beta * x * exp(b * (1 - z^2)) - beta * y
Component z
  values: z = 1, gamma = 0.6 per second
  d(z)/dtime = gamma * y - gamma * z
Component model_constants
  values: b = 1.091

This is Modelling fluctuation phenomena in the plasma cortisol secretion system in normal man (CellML model, repository ModelEngineering/ExplorerSB).

Publication: PMID 1668715

This CellML model runs in OpenCell and COR, and the units are consistent. The model is an accurate representation of the published model (equations 1a-1c), and runs to recreate the published results (figure 4). Parameter values were taken from the legend of figure 4.
ABSTRACT: A system of three non-linear differential equations with exponential feedback terms is proposed to model the self-regulating cortisol secretion system and explain the fluctuation patterns observed in clinical data. It is shown that the model exhibits bifurcation and chaos patterns for a certain range of parametric values. This helps us to explain clinical observations and characterize different dynamic behaviors of the self-regulative system.
The original paper reference is cited below:
Modelling fluctuation phenomena in the plasma cortisol secretion system in normal man, Yongwimon Lenbury and Pariwatana Pacheenburawana, 1991, BioSystems , 26, 117-125. PubMed ID: 1668715